3-Carbamoyl-2-phenylpropionaldehyde (cpd16396) in ModelSEED biochemistry

formula C10H11NO3, charge 0, mass 193.0; SMILES NC(=O)OCC(C=O)c1ccccc1; InChIKey XUCMSYZLYLONTH-UHFFFAOYSA-N

KEGG C16587

Formed in:
- NAD + 2-Phenyl-1,3-propanediol monocarbamate <=> NADH + H+ + 3-Carbamoyl-2-phenylpropionaldehyde (rxn11834, EC 1.1.1.1)
- Atropaldehyde => 3-Carbamoyl-2-phenylpropionaldehyde (rxn11836)
- 4-Hydroxy-5-phenyltetrahydro-1,3-oxazin-2-one => 3-Carbamoyl-2-phenylpropionaldehyde (rxn11837)
Consumed in:
- H2O + NAD + 3-Carbamoyl-2-phenylpropionaldehyde => NADH + 2 H+ + 3-Carbamoyl-2-phenylpropionic acid (rxn11835, EC 1.2.1.5)
- H+ + 3-Carbamoyl-2-phenylpropionaldehyde => CO2 + NH3 + Atropaldehyde (rxn12036)